Type: protein
Organism: Homo sapiens

Targets:
1. [this protein] up-regulates the activity of EZR by phosphorylation at Tyr565. PMID 28430576
2. [this protein] up-regulates the activity of MSN by phosphorylation at Thr558. PMID 19255442

Regulator: STK10
Identifier: O94804
Protein name: Serine/threonine-protein kinase 10